# Tryptase alpha/beta-1 complex
Organism: Mus musculus
Complex Portal accession: CPX-3804
Also called: Tryptase alpha-1 complex; Tryptase beta-I complex; Tryptase alpha-I complex; Tryptase beta-1 complex
Assembly: Heterotetramer

A trypsin-like serine protease predominantly found in mast cells from which it is secreted as a complex with proteoglycans upon its coupled activation-degranulation response. Active only after proteolytic removal of the pro-domain and functions both, as tetramer and monomer. Both forms are activated allosterically: the teramer is activated by insertion of the n-terminus of each protomer into its neighbour’s “activation pocket” while the monomer requires acidic conditions and heparin binding. While heparin binding in the tetramer is not required for its activity it both stabilizes the tetramer and allosterically conditions its active site. Substrates are diverse and include VIP, PAR2, pro-stromelysin, pro-urokinase, fibrinogen, cathelicidin, and kininogen. The active cleft of the tetramer faces towards the centre of the pore thus restricting accessibility for large substrates while the heparin-activated monomer processes large substrates like fibrinogen. Substrate catalysis leads to activation or inhibition of downstream biological pathways depending on context. The deletion in isoform-2 prevents tetramer formation. Tryptase alpha-1 is an inactive allele of beta-1 (by similarity from human).

Properties: Flat tetramer that forms two distinct symmetry-related interfaces: The two large interfaces regulate the enzymatic activity while the two small interfaces provide the heparin binding sites.

Gene Ontology: proteolysis (GO:0006508); peptidase complex (GO:1905368); peptidase activity (GO:0008233)

Components:
Tpsab1 processed chain (Tryptase, UniProt Q02844-PRO_0000027495), 4 copies

Ligands: 1 heparin (CHEBI:28304) per protomer
EC: 3.4.21.59
Evidence: biological system reconstruction evidence based on orthology evidence used in manual assertion (ECO:0005544)
References: PMID 18854315, PMID 18039527, PMID 16414069, PMID 12162961, PMID 15567416